Phospholipid metabolism in Limosilactobacillus reuteri (strain DSM 20016) (Lactobacillus reuteri)

Class: Lipid metabolism

Member: Phosphate acyltransferase, gene plsX (Lreu_1161), UniProt A5VKP4, EC 2.3.1.274
  a fatty acyl-[ACP] + phosphate = an acyl phosphate + holo-[ACP] [RHEA:42292]
  Location: Cytoplasm
  Evidence for the pathway: by sequence model
Member: Glycerol-3-phosphate acyltransferase, gene plsY (Lreu_0781), UniProt A5VJM1, EC 2.3.1.275
  an acyl phosphate + sn-glycerol 3-phosphate = a 1-acyl-sn-glycero-3-phosphate + phosphate [RHEA:34075]
  Location: Cell membrane; Multi-pass membrane protein
  Function: Catalyzes the transfer of an acyl group from acyl-phosphate (acyl-PO(4)) to glycerol-3-phosphate (G3P) to form lysophosphatidic acid (LPA). This enzyme utilizes acyl-phosphate as fatty acyl donor, but not acyl-CoA or acyl-ACP.
  Evidence for the pathway: by sequence model
